Organism: Yersinia pestis

Member: Phosphate acyltransferase, gene plsX (YPO1596), UniProt Q8ZFT8, EC 2.3.1.274
  a fatty acyl-[ACP] + phosphate = an acyl phosphate + holo-[ACP] [RHEA:42292]
  Location: Cytoplasm
  Function: Catalyzes the reversible formation of acyl-phosphate (acyl-PO(4)) from acyl-[acyl-carrier-protein] (acyl-ACP). This enzyme utilizes acyl-ACP as fatty acyl donor, but not acyl-CoA.
  Evidence for the pathway: by sequence model
Member: Glycerol-3-phosphate acyltransferase, gene plsY (YPO0647), UniProt Q8ZI67, EC 2.3.1.275
  an acyl phosphate + sn-glycerol 3-phosphate = a 1-acyl-sn-glycero-3-phosphate + phosphate [RHEA:34075]
  Location: Cell inner membrane; Multi-pass membrane protein
  Evidence for the pathway: by sequence model

Pathway: phospholipid metabolism (lipid metabolism) in Yersinia pestis.
